# Desmopressin acetate (USP)
KEGG drug D02235
Also called: Desmopressin acetate hydrate (JAN); Desmopressin acetate trihydrate; DDAVP (TN); Minirinmelt (TN); Stimate (TN)

Properties
- Formula: C46H64N14O12S2. C2H4O2. 3H2O
- Exact mass: 1182.4798
- Mol weight: 1183.32

Efficacy
- Antidiuretic, Arginine vasopressin receptor agonist

Diseases
- Hemophilia A
- von Willebrand's disease type 1
- Central diabetes insipidus

Targets
- AVPR2
- F8

Pathways of the targets
- Neuroactive ligand-receptor interaction (hsa04080)
- Hormone signaling (hsa04081)
- Complement and coagulation cascades (hsa04610)
- Vasopressin-regulated water reabsorption (hsa04962)

Networks
- Hormone/cytokine signaling (nt06325)
- Coagulation cascade (nt06514)

Class
- Cardiovascular agent
- DG01952  Vasopressin analog

Products
- DESMOPRESSIN ACETATE (American Health Packaging), DESMOPRESSIN ACETATE (Apotex Corp.), DESMOPRESSIN ACETATE (Apotex Corp.), DESMOPRESSIN ACETATE (Armas Pharmaceuticals), DESMOPRESSIN ACETATE (Armas Pharmaceuticals), DESMOPRESSIN ACETATE (Aurobindo Pharma Limited), DESMOPRESSIN ACETATE (Avenacy), DESMOPRESSIN ACETATE (Bauch & Lomb Incorporated), DESMOPRESSIN ACETATE (BluePoint Laboratories), DESMOPRESSIN ACETATE (Bryant Ranch Prepack), DESMOPRESSIN ACETATE (Caplin Steriles Limited), DESMOPRESSIN ACETATE (Dr. Reddy's Laboratories), DESMOPRESSIN ACETATE (Dr.Reddys' Laboratories), DESMOPRESSIN ACETATE (Fresenius Kabi USA), DESMOPRESSIN ACETATE (Fresenius Kabi USA), DESMOPRESSIN ACETATE (Gland Pharma Limited), DESMOPRESSIN ACETATE (Gland Pharma Limited), DESMOPRESSIN ACETATE (Glenmark Pharmaceuticals), DESMOPRESSIN ACETATE (Heritage Pharmaceuticals Inc. d/b/a Avet Pharmaceuticals), DESMOPRESSIN ACETATE (KVK-TECH), DESMOPRESSIN ACETATE (Meitheal Pharmaceuticals), DESMOPRESSIN ACETATE (Northwind Health Company), DESMOPRESSIN ACETATE (Oceanside Pharmaceuticals), DESMOPRESSIN ACETATE (REMEDYREPACK), DESMOPRESSIN ACETATE (Sagent Pharmaceuticals), DESMOPRESSIN ACETATE (Sagent Pharmaceuticals), DESMOPRESSIN ACETATE (Sun Pharmaceutical Industries Limited), DESMOPRESSIN ACETATE (Sun Pharmaceutical Industries Limited), DESMOPRESSIN ACETATE (Sun Pharmaceutical Industries), DESMOPRESSIN ACETATE (Sun Pharmaceutical Industries), DESMOPRESSIN ACETATE (The J. Molner Company LLC), DESMOPRESSIN ACETATE (UBI Pharma), DESMOPRESSIN ACETATE (UBI Pharma), DESMOPRESSIN ACETATE (XGen Pharmaceuticals DJB)

Classification
- Anatomical Therapeutic Chemical (ATC) classification > H SYSTEMIC HORMONAL PREPARATIONS, EXCL. SEX HORMONES AND INSULINS > H01 PITUITARY AND HYPOTHALAMIC HORMONES AND ANALOGUES > H01B POSTERIOR PITUITARY LOBE HORMONES > H01BA Vasopressin and analogues > H01BA02 Desmopressin
- USP drug classification > Blood Products and Modifiers > Blood Component Deficiency/ Replacement > Blood Component Deficiency/ Replacement, Hemophilia A > Desmopressin
- USP drug classification > Blood Products and Modifiers > Blood Component Deficiency/ Replacement > Blood Component Deficiency/ Replacement, von Willebrand Disease > Desmopressin
- USP drug classification > Hormonal Agents, Stimulant/Replacement/Modifying (Pituitary) > Desmopressin
- Therapeutic category of drugs in Japan > 2  Agents affecting individual organs > 24  Hormones > 241  Pituitary hormone preparations > 2419  Others
- Drug groups > Cardiovascular agent > DG01952  Vasopressin analog > DG00497  Desmopressin
- Target-based classification of drugs > G Protein-coupled receptors > Rhodopsin family > Vasopressin > AVPR2
- Target-based classification of drugs > Peptidases and inhibitors > Other related factors > Complement and coagulation > F8

Comment
- Arg-vasopressin derivative
- Treatment of nocturia
- Therapeutic category: 2419
- ATC code: H01BA02
- Chemical structure group: DG00497
- Product (DG00497): D02235<JP/US>

Cross-references
- CAS: 62357-86-2
- PubChem: 7849294
- ChEBI: 59728
- LigandBox: D02235
